Drug group: Bromperidol
KEGG drug group DG00890

Class
  Neuropsychiatric agent
  DG01478  Dopamine antagonist
  DG01474  Dopamine D2-receptor antagonist
  DG03200  Antipsychotic agent
  DG01940  Butyrophenone derivative
  Metabolizing enzyme substrate
  DG01633  CYP3A/CYP3A4 substrate
  DG02913  CYP3A4 substrate

Members
  D01101  Bromperidol (JAN/USAN/INN)  <JP>
  D02626  Bromperidol decanoate (USAN)

Comment
  ATC code: N05AD06
